ECF sigma factor probable sigma-70 factor, ECF subfamily (PA1300)

Organism: Pseudomonas aeruginosa PAO1
Location: Cytoplasmic
General function: DNA-templated transcription, initiation, regulation of transcription, DNA-templated, regulation of iron ion transport
Specific function: sigma factor activity, DNA binding, sequence-specific DNA binding transcription factor activity